RHEA:27986: hydroxyacetone + NADP(+) = methylglyoxal + NADPH + H(+)

Left side:
- hydroxyacetone: CHEBI:27957; formula C3H6O2, charge 0; SMILES CC(=O)CO
- NADP(+) [NADP(3−)]: CHEBI:58349; formula C21H25N7O17P3, charge -3; SMILES NC(=O)c1ccc[n+]([C@@H]2O[C@H](COP(=O)([O-])OP(=O)([O-])OC[C@H]3O[C@@H](n4cnc5c(N)ncnc54)[C@H](OP(=O)([O-])[O-])[C@@H]3O)[C@@H](O)[C@H]2O)c1
Right side:
- methylglyoxal: CHEBI:17158; formula C3H4O2, charge 0; SMILES CC(=O)C=O
- NADPH [NADPH(4−)]: CHEBI:57783; formula C21H26N7O17P3, charge -4; SMILES NC(=O)C1=CN([C@@H]2O[C@H](COP(=O)([O-])OP(=O)([O-])OC[C@H]3O[C@@H](n4cnc5c(N)ncnc54)[C@H](OP(=O)([O-])[O-])[C@@H]3O)[C@@H](O)[C@H]2O)C=CC1
- H(+) [hydron]: CHEBI:15378; formula H, charge 1; SMILES [H+]
Reaction SMILES (left to right): CC(=O)CO.NC(=O)C1=CC=C[N+]([C@@H]2O[C@H](COP(=O)([O-])OP(=O)([O-])OC[C@H]3O[C@@H](N4C=NC5=C4N=CN=C5N)[C@H](OP(=O)([O-])[O-])[C@@H]3O)[C@@H](O)[C@H]2O)=C1>>[H]C(=O)C(C)=O.NC(=O)C1=CN([C@@H]2O[C@H](COP(=O)([O-])OP(=O)([O-])OC[C@H]3O[C@@H](N4C=NC5=C4N=CN=C5N)[C@H](OP(=O)([O-])[O-])[C@@H]3O)[C@@H](O)[C@H]2O)C=CC1.[H+]
Status: approved, chemically balanced.
Gene Ontology function: GO:1990002 methylglyoxal reductase (NADPH) (acetol producing) activity
Cross-references: EcoCyc RXN0-4281; MetaCyc RXN0-4281; KEGG R02528
Specific form of: a primary alcohol + NADP(+) = an aldehyde + NADPH + H(+) (RHEA:15937)

Enzymes curated in Swiss-Prot (27 proteins, 13 organisms):
- Arabidopsis thaliana (Mouse-ear cress): AKR4C9, NADPH-dependent aldo-keto reductase, chloroplastic (Q0PGJ6; physiological direction right-to-left; experimental; PMID:21169366); ChlADR1, NADPH-dependent aldehyde reductase 1, chloroplastic (Q9FZ42; physiological direction right-to-left; experimental; PMID:21169366); ChlADR2, NADPH-dependent aldehyde reductase 2, chloroplastic (Q9SQR2; physiological direction right-to-left; experimental; PMID:21169366); SDR2b, Short-chain dehydrogenase/reductase 2b (Q9ZUH5; physiological direction right-to-left; experimental; PMID:21169366)
- Escherichia coli (strain K12): dkgB, Methylglyoxal reductase DkgB (P30863; experimental; PMID:16077126); yeaE, Methylglyoxal reductase YeaE (P76234; experimental; PMID:16077126); gpr, L-glyceraldehyde 3-phosphate reductase (Q46851; experimental; PMID:16077126, PMID:12583903); dkgA, Methylglyoxal reductase DkgA (Q46857; experimental; PMID:16077126, PMID:16284956)
- Homo sapiens (Human): AKR1A1, Aldo-keto reductase family 1 member A1 (P14550; experimental; PMID:10510318); KCNAB2, Voltage-gated potassium channel subunit beta-2 (Q13303; physiological direction right-to-left; by similarity)
- Rattus norvegicus (Rat): Akr1a1, Aldo-keto reductase family 1 member A1 (P51635; experimental; PMID:22820017); Kcnab2, Voltage-gated potassium channel subunit beta-2 (P62483; physiological direction right-to-left; experimental; PMID:18672894)
- Bos taurus (Bovine): KCNAB2, Voltage-gated potassium channel subunit beta-2 (Q27955; physiological direction right-to-left; by similarity); AKR1A1, Aldo-keto reductase family 1 member A1 (Q3ZCJ2; by similarity)
- Cricetulus griseus (Chinese hamster) (Cricetulus barabensis griseus): AKR1A1, Aldo-keto reductase family 1 member A1 (O70473; by similarity)
- Escherichia coli O157:H7: dkgB, Methylglyoxal reductase DkgB (Q8X7Z7; by similarity); dkgA, Methylglyoxal reductase DkgA (Q8XBT6; by similarity)
- Mus musculus (Mouse): Kcnab2, Voltage-gated potassium channel subunit beta-2 (P62482; physiological direction right-to-left; by similarity); Akr1a1, Aldo-keto reductase family 1 member A1 (Q9JII6; by similarity)
- Pongo abelii (Sumatran orangutan) (Pongo pygmaeus abelii): AKR1A1, Aldo-keto reductase family 1 member A1 (Q5R5D5; by similarity)
- Salmonella typhi: dkgA, Putative methylglyoxal reductase DkgA (P58744; by similarity); dkgB, Methylglyoxal reductase DkgB (Q8Z988; by similarity)
- Salmonella typhimurium (strain LT2 / SGSC1412 / ATCC 700720): dkgA, Methylglyoxal reductase DkgA (Q8ZM06; by similarity); dkgB, Methylglyoxal reductase DkgB (Q8ZRM7; by similarity)
- Sus scrofa (Pig): AKR1A1, Aldo-keto reductase family 1 member A1 (P50578; by similarity)
- Yersinia pestis: dkgB, Methylglyoxal reductase DkgB (Q8ZH36; by similarity); dkgA, Methylglyoxal reductase DkgA (Q8ZI40; by similarity)

Literature: PMID:21169366, PMID:22820017, PMID:16077126, PMID:1537826
